Relations of Homo sapiens LINC01152 in Comparative Toxicogenomics Database, through Pathway Commons

LINC01152 is affected by aflatoxin B1 [PMID 30157460]; malathion [PMID 37047231]; propofol [PMID 35238236].